E3 ubiquitin ligase: Siah2 (siah E3 ubiquitin protein ligase 2)
Species: Rattus norvegicus
Database: UbiBrowser, known E3 ligase substrates
Description: E3 family: RING

Substrates (3):
- Akap1 (A-kinase anchoring protein 1): PMID 22199232
- Snca (synuclein alpha): PMID 22199232
- Syp (synaptophysin): PMID 22199232
